Target: SYN1
Organism: Homo sapiens
Identifier: P17600
Protein name: Synapsin-1

Regulation collected from pathway and interaction resources:
1. CDK5 (Cyclin-dependent kinase 5) activates SYN1 [CA1, Cui2007, HPRD, HPRD-phos, PhosphoPoint, PhosphoSite, REACH, SIGNOR, Sparser, Wang, iPTMnet, phosphoELM; PMID 8702879, 15822905, 10880969, 26903856, 28502042, 33242424]
2. CAMK1 (Calcium/calmodulin-dependent protein kinase type 1) inhibits SYN1 [CA1, Cui2007, HPRD, PhosphoPoint, PhosphoSite, SIGNOR, Sparser, Wang, dbPTM, iPTMnet; PMID 3118371, 10571231, 12237306, 9395448, 23461423]
3. PRKACA (cAMP-dependent protein kinase catalytic subunit alpha) inhibits SYN1 [CA1, Cui2007, HPRD, PhosphoPoint, PhosphoSite, SIGNOR, Wang, iPTMnet; PMID 14557263, 3118371, 7849051, 10571231, 12237306]
4. CAMK2A (Calcium/calmodulin-dependent protein kinase type II subunit alpha) inhibits SYN1 [CA1, Cui2007, Wang; PMID 3118371, 7849051, 7890745, 9016342]
5. CAMK2G (Calcium/calmodulin-dependent protein kinase type II subunit gamma) activates SYN1 [HPRD, PhosphoPoint, PhosphoSite, SIGNOR, Sparser, Wang, iPTMnet, phosphoELM; PMID 3118371, 12237306, 15822905, 30028969]
6. PAK1 (Serine/threonine-protein kinase PAK 1) inhibits (majority of sources) or activates SYN1 [CA1, Cui2007, HPRD, PhosphoPoint, PhosphoSite, SIGNOR, Wang, iPTMnet, phosphoELM; PMID 14557263, 12237306, 15822905, 3118371]
7. SRC (Proto-oncogene tyrosine-protein kinase Src) acts on SYN1 [CA1, Cui2007, HPRD, PhosphoPoint, REACH, Sparser, Wang; PMID 9539797, 10899172, 23173039, 27115346]
8. PAK3 (Serine/threonine-protein kinase PAK 3) activates SYN1 [HPRD, PhosphoPoint, PhosphoSite, SIGNOR, iPTMnet, phosphoELM; PMID 12237306, 15822905, 3118371]
9. ATM (Serine-protein kinase ATM) acts on SYN1 [NetworKIN, SPIKE; PMID 17570479, 17525332]
10. MAPK1 (Mitogen-activated protein kinase 1) inhibits SYN1 [CA1, Cui2007, Wang; PMID 8622996, 8702879]
11. PAK2 (Serine/threonine-protein kinase PAK 2) acts on SYN1 [HPRD, HPRD-phos, PhosphoPoint, PhosphoSite, SIGNOR, iPTMnet; PMID 10571231, 12237306]
12. BDNF (Neurotrophic factor BDNF precursor form) activates SYN1 [REACH, Wang; PMID 28392759]
13. CAMK4 (Calcium/calmodulin-dependent protein kinase type IV) activates SYN1 [CA1, Cui2007, Wang; PMID 10400638]
14. CDK1 (Cyclin-dependent kinase 1) acts on SYN1 [HPRD, NetworKIN, PhosphoSite, phosphoELM; PMID 17570479]
15. CDK2 (Cyclin-dependent kinase 2) acts on SYN1 [HPRD, NetworKIN, PhosphoSite, phosphoELM; PMID 17570479]
16. MAPK3 (Mitogen-activated protein kinase 3) acts on SYN1 [HPRD, PhosphoPoint, iPTMnet; PMID 10725920]
17. PDPK1 (3-phosphoinositide-dependent protein kinase 1) acts on SYN1 [dbPTM; PMID 15822905]
18. PPP3R1 (Calcineurin subunit B type 1) inhibits SYN1 [CA1; PMID 6330098]
19. PRKAA1 (5'-AMP-activated protein kinase catalytic subunit alpha-1) inhibits SYN1 [SIGNOR, iPTMnet; PMID 10880969]
20. UHMK1 (Serine/threonine-protein kinase Kist) acts on SYN1 [PhosphoNetworks, PhosphoPoint, PhosphoSite, SIGNOR, iPTMnet, phosphoELM; PMID 10880969]
21. Signalling regulators without a cited paper, each acts on SYN1: CDK10, CDK11B, CDK12, CDK13, CDK16, CDK17, CDK18, CDK19, CDK20, CDK3, CDK4, CDK6, CDK7, CDK8, CDK9 [HPRD, PhosphoSite, phosphoELM]
22. Signalling regulators without a cited paper, each inhibits SYN1: PPP3CA [Wang]
23. REST (RE1-silencing transcription factor) represses transcription of SYN1 [ENCODE-proximal, ExTRI, GEREDB, HOCOMOCO, JASPAR, NTNU.Curated, PAZAR, TFactS, TRRUST, DoRothEA confidence C; PMID 11741002, 12492469, 15654842, 18692536, 20530487, 21693630, 23250796, 9756936, 9820593, 8790425]
24. EGR1 (Early growth response protein 1) induces transcription of SYN1 [ExTRI, GEREDB, PAZAR, RegNetwork, TRED, TRRUST, DoRothEA confidence A; PMID 15381251, 15523672, 8195167]
25. HDAC1+HDAC2+HMG20B+KDM1A+PHF21A+RCOR1 complex represses transcription of SYN1 [SIGNOR; PMID 12032298]
26. KDM5C (Lysine-specific demethylase 5C) represses transcription of SYN1 [SIGNOR; PMID 31691806]
27. SP1 (Transcription factor Sp1) induces transcription of SYN1 [ExTRI, NTNU.Curated; PMID 23250796]
28. hsa-miR-140 targets the mRNA of SYN1 [miRTarBase; PMID 33987369]
29. Phosphorylation at Ser9 by CAMK1 [HPRD, KEA, PhosphoSite, SIGNOR, Sparser, dbPTM; PMID 10571231, 12237306, 9395448, 23461423]; PAK2 [HPRD, KEA, PhosphoSite, SIGNOR; PMID 10571231, 12237306]; PRKACA [HPRD, KEA, PhosphoSite, SIGNOR; PMID 10571231, 12237306]; PRKAA1 [SIGNOR; PMID 10880969]
30. Phosphorylation at Ser62 by CDK5 [HPRD, KEA; PMID 8702879]
31. Phosphorylation at Ser67 by CDK5 [HPRD, KEA, PhosphoSite; PMID 8702879]
32. Phosphorylation at Ser438 by UHMK1 [KEA, PhosphoSite, SIGNOR, phosphoELM; PMID 10880969]
33. Phosphorylation at Ser551 by CDK5 [HPRD, KEA, PhosphoSite, REACH, SIGNOR, Sparser, phosphoELM; PMID 8702879, 15822905, 10880969, 26903856, 28502042]; PDPK1 [dbPTM; PMID 15822905]; CDK2 [HPRD, KEA, PhosphoSite, phosphoELM; PMID 17570479]; CDK1 [HPRD, PhosphoSite, phosphoELM]; CDK3 [HPRD, PhosphoSite, phosphoELM]; CDK10 [HPRD, PhosphoSite, phosphoELM]; CDK4 [HPRD, PhosphoSite, phosphoELM]; CDK6 [HPRD, PhosphoSite, phosphoELM]; CDK7 [HPRD, PhosphoSite, phosphoELM]; CDK8 [HPRD, PhosphoSite, phosphoELM]; CDK19 [HPRD, PhosphoSite, phosphoELM]; CDK11B [HPRD, PhosphoSite, phosphoELM]; CDK9 [HPRD, PhosphoSite, phosphoELM]; CDK13 [HPRD, PhosphoSite, phosphoELM]; CDK12 [HPRD, PhosphoSite, phosphoELM]; CDK16 [HPRD, PhosphoSite, phosphoELM]; CDK17 [HPRD, PhosphoSite, phosphoELM]; CDK18 [HPRD, PhosphoSite, phosphoELM]; CDK20 [HPRD, PhosphoSite, phosphoELM]
34. Phosphorylation at Ser553 by CDK5 [HPRD, KEA, PhosphoSite, SIGNOR, Sparser, phosphoELM; PMID 8702879, 15822905, 10880969, 33242424]
35. Phosphorylation at Ser568 by CAMK2G [HPRD, KEA, SIGNOR; PMID 3118371]
36. Phosphorylation at Ser605 by CAMK2G [HPRD, KEA, PhosphoSite, SIGNOR, Sparser, phosphoELM; PMID 12237306, 15822905, 3118371, 30028969]; PAK1 [HPRD, KEA, PhosphoSite, SIGNOR, phosphoELM; PMID 12237306, 15822905, 3118371]; PAK3 [HPRD, KEA, PhosphoSite, SIGNOR, phosphoELM; PMID 12237306, 15822905, 3118371]
37. Binding partners, no direction known: CAPZB [CA1, Cui2007, Wang; PMID 9463375]; CRK [HPRD, SPIKE; PMID 10899172, 16713569]; GRB2 [BioGRID, HPRD; PMID 8022809, 10899172]; KAT5 [HPRD, SPIKE; PMID 16169070]; OTOF [SPIKE; PMID 17055430, 18287496, 19004828]; PLCG1 [CA1, Cui2007, HPRD, Wang; PMID 10899172]; SYN1 [HINT, HPRD; PMID 28533388, 9463375]; SYN2 [HPRD, Lit-BM-17; PMID 10358015]; VIM [HPRD, SPIKE; PMID 16169070]

Intercellular roles and location: intracellular
NetPath pathways: Brain-derived neurotrophic factor (BDNF)